BMI1: pathway-derived functional interactions
Reactome functional interaction network. Organism: Homo sapiens.

BMI1 acts on [catalysis, shared input] SUMO1, UBE2I.
BMI1 acts on [catalysis] CASP8AP2, CETN2, CTBP1, DNMT3A, HNRNPK, SUMO2, SUMO3.
BMI1 inhibits (-) and is acted on by [activation, inhibition] KDM6B.
BMI1 is acted on by [catalysis] MAPK11, MAPK14, MAPKAPK3.
BMI1 is functionally linked, without direction, to [same complex, shared input] H3-3A, H3C1, H3C15, H4C1.
BMI1 is functionally linked, without direction, to [same complex] CBX2, CBX4, CBX6, CBX8, PCGF2, PHC1, PHC2, PHC3, RING1, RNF2, RYBP, SCMH1.